HS665
Type: synthetic organic

Targets:
D2 receptor [DRD2] (agonist; pKi 6.3; human; PMID 23134120)
D3 receptor [DRD3] (agonist; pKi 6.6; human; PMID 23134120)
κ receptor [OPRK1] (agonist, full agonist, selective; pEC50 8.4; human; PMID 23134120)
κ receptor [OPRK1] (agonist, full agonist, selective; pKi 9.3; human; PMID 23134120)
μ receptor [OPRM1] (agonist; pKi 6.3; human; PMID 23134120)